Lactucin, a Bitter Sesquiterpene from Cichorium intybus, Inhibits Cancer Cell Proliferation by Downregulating the MAPK and Central Carbon Metabolism Pathway
Lactucin, a Bitter Sesquiterpene from Cichorium intybus, Inhibits Cancer Cell Proliferation by Downregulating the MAPK and Central Carbon Metabolism Pathway. Khandaker Md Sharif Uddin Imam, et al. Molecules. 2022 Nov;27(21):7358. PMC9657596, F6

Lactucin downregulates Raf-MEK-ERK by inhibiting upstream trans-membrane peptides. Biotinylated Lactucin probes bound to targeted proteins are immobilized to streptavidin agarose through biotin, azide, and a linker molecule (A). Visualizing SDS resolved A549 protein lysate showed biotinylated Lactucin probe binds five peptides (B). Lactucin downregulates A549 lung adenocarcinoma cells Raf-MEK-ERK pathway and Central Carbon Metabolism in Cancer cells (C).

Text mining of the figure suggests these Homo sapiens genes: CCND1, PKM, LDHA
Text mining of the figure suggests these Mus musculus genes: oh, H2, Myc, Ccnd1, Pkm, Ldha
